MNXR201611: reaction in the MetaNetX namespace

Reaction: 2 thiosulfate [side 1] + phosphate [side 2] = 2 thiosulfate [side 2] + phosphate [side 1]
Mass and charge balanced. Transport between compartments.
Compounds:
- thiosulfate (MNXM1094289; chebi:33542), HO3S2, charge -1, SMILES [H]SS(=O)(=O)[O-]
- phosphate (MNXM9; chebi:43474), HO4P, charge -2, SMILES [H]OP(=O)([O-])[O-]

The same reaction in each source database:
- Rhea 71635: 2 thiosulfate(out) + phosphate(in) = 2 thiosulfate(in) + phosphate(out)
